MNXR146198: Quinate dehydrogenase pyrroloquinoline quinone

Reaction: H(+) (MNXM1) + 3-dehydroquinate (MNXM736874) + pyrroloquinoline quinol (MNXM765) = pyrroloquinoline quinone (MNXM601) + L-quinate (MNXM736788)
Mass and charge balanced.
Compounds:
- H(+) (MNXM1; mnx:PROTON), H, charge 1, SMILES [H+]
- 3-dehydroquinate (MNXM736874; chebi:32364), C7H9O6, charge -1, SMILES O=C1C[C@@](O)(C(=O)[O-])C[C@@H](O)[C@@H]1O
- pyrroloquinoline quinol (MNXM765; chebi:77660), C14H4N2O8, charge -4, SMILES O=C([O-])C1=CC2=C(O)C([O-])=C3N=C(C(=O)[O-])C=C(C(=O)[O-])C3=C2N1
- pyrroloquinoline quinone (MNXM601; chebi:58442), C14H3N2O8, charge -3, SMILES O=C([O-])C1=CC2=C(N1)C1=C(N=C(C(=O)[O-])C=C1C(=O)[O-])C(=O)C2=O
- L-quinate (MNXM736788; chebi:29751), C7H11O6, charge -1, SMILES O=C([O-])[C@]1(O)C[C@@H](O)[C@@H](O)[C@H](O)C1
EC numbers: 1.1.5.8 (quinate/shikimate dehydrogenase (quinone)); 1.1.99.25 (Transferred entry: 1.1.5.8)

The same reaction in each source database:
- BiGG QUIDH (Quinate dehydrogenase pyrroloquinoline quinone): 3-Dehydroquinate + Reduced pyrroloquinoline-quinone = Quinate + Pyrroloquinoline-quinone
- KEGG R01873 (quinate:pyrroloquinoline-quinone 3-oxidoreductase; quinate:pyrroloquinoline-quinone 5-oxidoreductase): Quinate + PQQ <=> PQQH2 + 3-Dehydroquinate
- ModelSEED rxn01364 (Quinate:pyrroloquinoline-quinone 3-oxidoreductase; Quinate:pyrroloquinoline-quinone 5-oxidoreductase; R01873; quinate dehydrogenase (pyrroloquinoline-quinone)): Pyrroloquinoline-quinone + Quinate = 5-Dehydroquinate + PQQH2
